Pathway figure: Serum factors identified in samples derived from responders and non-responders (see Fig. )
Paper: Distinct immunological and molecular signatures underpinning influenza vaccine responsiveness in the elderly. Peggy Riese, et al. Nat Commun. 2022;13:6894. PMC9653450, F3

Caption: A 3 days post-vaccination and B 7 days post-vaccination (Pathview online tool). Input data = log2 values of day X/day 0. Orange indicates factors showing a higher response in responders, blue indicates factors showing a higher response in non-responders (day 3 p = 0.96, day 7 p = 0.99). P value calculated by GAGE.
